Organism: Homo sapiens

Regulation collected from pathway and interaction resources:
- ANGPT4 (Angiopoietin-4) activates [this gene product] [CellTalkDB, EMBRACE, Fantom5, STRING, SignaLink3, iTALK; PMID 15851516, 10051567, 23331499]
- ANGPT2 (Angiopoietin-2) acts on [this gene product] [Baccin2019, CellTalkDB, EMBRACE, Fantom5, STRING, connectomeDB2020, iTALK; PMID 27548530, 22342979]
- TEK (Angiopoietin-1 receptor) activates [this gene product] [HPRD, PhosphoPoint, SIGNOR; PMID 10995770, 15851516]
- [this gene product] ([this gene product]) acts on [this gene product] [HINT, HPRD, Kinexus, phosphoELM; PMID 28396439, 11865050]
- ANGPT1 (Angiopoietin-1) activates [this gene product] [CellTalkDB, EMBRACE, Fantom5, HPMR, Ramilowski2015, SIGNOR, Wang, connectomeDB2020, iTALK; PMID 11172728]
- ANGPTL2 (Angiopoietin-related protein 2) acts on [this gene product] [CellTalkDB, EMBRACE, Fantom5, STRING, iTALK; PMID 32196115]
- ANGPTL4 (Angiopoietin-related protein 4) acts on [this gene product] [CellTalkDB, EMBRACE, Fantom5, STRING, iTALK; PMID 32196115]
- HHEX (Hematopoietically-expressed homeobox protein HHEX) acts on [this gene product] [SPIKE; PMID 12588764]
- LECT2 (Leukocyte cell-derived chemotaxin-2) acts on [this gene product] [ICELLNET; PMID 31474362]
- MOG (Myelin-oligodendrocyte glycoprotein) acts on [this gene product] [Cellinker, Wojtowicz2020; PMID 32822567]
- NTRK1 (High affinity nerve growth factor receptor) acts on [this gene product] [Cellinker, Wojtowicz2020; PMID 32822567]
- AR (Androgen receptor) regulates transcription of [this gene product] [HTRIdb; PMID 20610535]
- FOXP3 (Forkhead box protein P3) regulates transcription of [this gene product] [HTRIdb; PMID 20554955]
- Phosphorylation at Tyr1117 by [this gene product] [KEA; PMID 11865050]

Intercellular roles and location: adhesion, cell adhesion, cell surface, extracellular, ligand, plasma membrane, plasma membrane transmembrane, receptor, receptor regulator, transmembrane, transmembrane predicted
SignaLink pathways: Receptor tyrosine kinase

Target: TIE1
Identifier: P35590
Protein name: Tyrosine-protein kinase receptor Tie-1